BioModels BIOMD0000000595: Capuani2015 - Binding of Cbl and Grb2 to EGFR (Early Activation Model - EAM) (part 2 of 6)

Organism: Homo sapiens
Publication: PMID 26264748
Annotated as: GO:0007173

220. DaL02UL has site Y1045 phosphorylated: DaL02UL <=> DaL12UL
   modifier: DaL02UL
   rate = kkin * DaL02UL
221. Cbl and Grb2  bind yielding  CG: Cbl + Grb2 <=> CG
   modifiers: Cbl, Grb2
   rate = kbcg * Cbl * Grb2
222. CG  dissociates to  Cbl and Grb2: CG <=> Cbl + Grb2
   modifier: CG
   rate = kucg * CG
223. Cbl and Rc10UU  bind yielding  Rc10CU: Cbl + Rc10UU <=> Rc10CU
   modifiers: Cbl, Rc10UU
   rate = kb45 * Cbl * Rc10UU
224. Rc10CU  dissociates to  Cbl and Rc10UU: Rc10CU <=> Cbl + Rc10UU
   modifier: Rc10CU
   rate = ku45 * Rc10CU
225. CG and Rc10UU  bind yielding  Rc10LU: CG + Rc10UU <=> Rc10LU
   modifiers: CG, Rc10UU
   rate = kb45 * CG * Rc10UU
226. Rc10LU  dissociates to  CG and Rc10UU: Rc10LU <=> CG + Rc10UU
   modifier: Rc10LU
   rate = ku45 * Rc10LU
227. Grb2 and Rc10CU  bind yielding  Rc10LU: Grb2 + Rc10CU <=> Rc10LU
   modifiers: Grb2, Rc10CU
   rate = kbcg * Grb2 * Rc10CU
228. Rc10LU  dissociates to  Grb2 and Rc10CU: Rc10LU <=> Grb2 + Rc10CU
   modifier: Rc10LU
   rate = kucg * Rc10LU
229. Grb2 and Rc01UU  bind yielding  Rc01UG: Grb2 + Rc01UU <=> Rc01UG
   modifiers: Grb2, Rc01UU
   rate = kb68 * Grb2 * Rc01UU
230. Rc01UG  dissociates to  Grb2 and Rc01UU: Rc01UG <=> Grb2 + Rc01UU
   modifier: Rc01UG
   rate = ku68 * Rc01UG
231. CG and Rc01UU  bind yielding  Rc01UL: CG + Rc01UU <=> Rc01UL
   modifiers: CG, Rc01UU
   rate = kb68 * CG * Rc01UU
232. Rc01UL  dissociates to  CG and Rc01UU: Rc01UL <=> CG + Rc01UU
   modifier: Rc01UL
   rate = ku68 * Rc01UL
233. Cbl and Rc01UG  bind yielding  Rc01UL: Cbl + Rc01UG <=> Rc01UL
   modifiers: Cbl, Rc01UG
   rate = kbcg * Cbl * Rc01UG
234. Rc01UL  dissociates to Cbl and Rc01UG: Rc01UL <=> Cbl + Rc01UG
   modifier: Rc01UL
   rate = kucg * Rc01UL
235. Cbl and Rc11UU  bind yielding  Rc11CU: Cbl + Rc11UU <=> Rc11CU
   modifiers: Cbl, Rc11UU
   rate = kb45 * Cbl * Rc11UU
236. Rc11CU  dissociates to  Cbl and Rc11UU: Rc11CU <=> Cbl + Rc11UU
   modifier: Rc11CU
   rate = ku45 * Rc11CU
237. CG and Rc11UU  bind yielding  Rc11LU: CG + Rc11UU <=> Rc11LU
   modifiers: CG, Rc11UU
   rate = kb45 * CG * Rc11UU
238. Rc11LU  dissociates to  CG and Rc11UU: Rc11LU <=> CG + Rc11UU
   modifier: Rc11LU
   rate = ku45 * Rc11LU
239. Grb2 and Rc11UU  bind yielding  Rc11UG: Grb2 + Rc11UU <=> Rc11UG
   modifiers: Grb2, Rc11UU
   rate = kb68 * Grb2 * Rc11UU
240. Rc11UG  dissociates to  Grb2 and Rc11UU: Rc11UG <=> Grb2 + Rc11UU
   modifier: Rc11UG
   rate = ku68 * Rc11UG
241. CG and Rc11UU  bind yielding  Rc11UL: CG + Rc11UU <=> Rc11UL
   modifiers: CG, Rc11UU
   rate = kb68 * CG * Rc11UU
242. Rc11UL  dissociates to  CG and Rc11UU: Rc11UL <=> CG + Rc11UU
   modifier: Rc11UL
   rate = ku68 * Rc11UL
243. Grb2 and Rc11CU  bind yielding  Rc11LU: Grb2 + Rc11CU <=> Rc11LU
   modifiers: Grb2, Rc11CU
   rate = kbcg * Grb2 * Rc11CU
244. Rc11LU  dissociates to  Grb2 and Rc11CU: Rc11LU <=> Grb2 + Rc11CU
   modifier: Rc11LU
   rate = kucg * Rc11LU
245. Grb2 and Rc11CU  bind yielding  Rc11CG: Grb2 + Rc11CU <=> Rc11CG
   modifiers: Grb2, Rc11CU
   rate = kb68 * Grb2 * Rc11CU
246. Rc11CG  dissociates to  Grb2 and Rc11CU: Rc11CG <=> Grb2 + Rc11CU
   modifier: Rc11CG
   rate = ku68 * Rc11CG
247. Grb2 and Rc11LU  bind yielding  Rc11LG: Grb2 + Rc11LU <=> Rc11LG
   modifiers: Grb2, Rc11LU
   rate = kb68 * Grb2 * Rc11LU
248. Rc11LG  dissociates to  Grb2 and Rc11LU: Rc11LG <=> Grb2 + Rc11LU
   modifier: Rc11LG
   rate = ku68 * Rc11LG
249. Rc11LU  transforms in (singly-bound -> doubly-bound)  Rc11CC: Rc11LU <=> Rc11CC
   modifier: Rc11LU
   rate = kb68P * Rc11LU
250. Rc11CC  tranforms in (doubly-bound -> singly-bound)  Rc11LU: Rc11CC <=> Rc11LU
   modifier: Rc11CC
   rate = ku68M * Rc11CC
251. Cbl and Rc11UG  bind yielding  Rc11CG: Cbl + Rc11UG <=> Rc11CG
   modifiers: Cbl, Rc11UG
   rate = kb45 * Cbl * Rc11UG
252. Rc11CG  dissociates to  Cbl and Rc11UG: Rc11CG <=> Cbl + Rc11UG
   modifier: Rc11CG
   rate = ku45 * Rc11CG
253. CG and Rc11UG  bind yielding  Rc11LG: CG + Rc11UG <=> Rc11LG
   modifiers: CG, Rc11UG
   rate = kb45 * CG * Rc11UG
254. Rc11LG  dissociates to  CG and Rc11UG: Rc11LG <=> CG + Rc11UG
   modifier: Rc11LG
   rate = ku45 * Rc11LG
255. Cbl and Rc11UG  bind yielding  Rc11UL: Cbl + Rc11UG <=> Rc11UL
   modifiers: Cbl, Rc11UG
   rate = kbcg * Cbl * Rc11UG
256. Rc11UL  dissociates to Cbl and Rc11UG: Rc11UL <=> Cbl + Rc11UG
   modifier: Rc11UL
   rate = kucg * Rc11UL
257. Rc11UL  transforms in (singly-bound -> doubly-bound)  Rc11CC: Rc11UL <=> Rc11CC
   modifier: Rc11UL
   rate = kb45P * Rc11UL
258. Rc11CC  tranforms in (doubly-bound -> singly-bound)  Rc11UL: Rc11CC <=> Rc11UL
   modifier: Rc11CC
   rate = ku45M * Rc11CC
259. Rc11CG  transforms in (Cbl bind Grb2 directly)  Rc11CC: Rc11CG <=> Rc11CC
   modifier: Rc11CG
   rate = kbcgP * Rc11CG
260. Rc11CC  tranforms in (Cbl-Grb2 loose direct binding, but stay bound to EGFR)  Rc11CG: Rc11CC <=> Rc11CG
   modifier: Rc11CC
   rate = kucgM * Rc11CC
261. Grb2 and Rc11CG  bind yielding  Rc11LG: Grb2 + Rc11CG <=> Rc11LG
   modifiers: Grb2, Rc11CG
   rate = kbcg * Grb2 * Rc11CG
262. Rc11LG  dissociates to  Grb2 and Rc11CG: Rc11LG <=> Grb2 + Rc11CG
   modifier: Rc11LG
   rate = kucg * Rc11LG
263. Grb2 and Rc02UU  bind yielding  Rc02UG: Grb2 + Rc02UU <=> Rc02UG
   modifiers: Grb2, Rc02UU
   rate = 2 * kb68 * Grb2 * Rc02UU
264. Rc02UG  dissociates to  Grb2 and Rc02UU: Rc02UG <=> Grb2 + Rc02UU
   modifier: Rc02UG
   rate = ku68 * Rc02UG
265. CG and Rc02UU  bind yielding  Rc02UL: CG + Rc02UU <=> Rc02UL
   modifiers: CG, Rc02UU
   rate = 2 * kb68 * CG * Rc02UU
266. Rc02UL  dissociates to  CG and Rc02UU: Rc02UL <=> CG + Rc02UU
   modifier: Rc02UL
   rate = ku68 * Rc02UL
267. Cbl and Rc02UG  bind yielding  Rc02UL: Cbl + Rc02UG <=> Rc02UL
   modifiers: Cbl, Rc02UG
   rate = kbcg * Cbl * Rc02UG
268. Rc02UL  dissociates to Cbl and Rc02UG: Rc02UL <=> Cbl + Rc02UG
   modifier: Rc02UL
   rate = kucg * Rc02UL
269. Cbl and Rc12UU  bind yielding  Rc12CU: Cbl + Rc12UU <=> Rc12CU
   modifiers: Cbl, Rc12UU
   rate = kb45 * Cbl * Rc12UU
270. Rc12CU  dissociates to  Cbl and Rc12UU: Rc12CU <=> Cbl + Rc12UU
   modifier: Rc12CU
   rate = ku45 * Rc12CU
271. CG and Rc12UU  bind yielding  Rc12LU: CG + Rc12UU <=> Rc12LU
   modifiers: CG, Rc12UU
   rate = kb45 * CG * Rc12UU
272. Rc12LU  dissociates to  CG and Rc12UU: Rc12LU <=> CG + Rc12UU
   modifier: Rc12LU
   rate = ku45 * Rc12LU
273. Grb2 and Rc12UU  bind yielding  Rc12UG: Grb2 + Rc12UU <=> Rc12UG
   modifiers: Grb2, Rc12UU
   rate = 2 * kb68 * Grb2 * Rc12UU
274. Rc12UG  dissociates to  Grb2 and Rc12UU: Rc12UG <=> Grb2 + Rc12UU
   modifier: Rc12UG
   rate = ku68 * Rc12UG
275. CG and Rc12UU  bind yielding  Rc12UL: CG + Rc12UU <=> Rc12UL
   modifiers: CG, Rc12UU
   rate = 2 * kb68 * CG * Rc12UU
276. Rc12UL  dissociates to  CG and Rc12UU: Rc12UL <=> CG + Rc12UU
   modifier: Rc12UL
   rate = ku68 * Rc12UL
277. Grb2 and Rc12CU  bind yielding  Rc12LU: Grb2 + Rc12CU <=> Rc12LU
   modifiers: Grb2, Rc12CU
   rate = kbcg * Grb2 * Rc12CU
278. Rc12LU  dissociates to  Grb2 and Rc12CU: Rc12LU <=> Grb2 + Rc12CU
   modifier: Rc12LU
   rate = kucg * Rc12LU
279. Grb2 and Rc12CU  bind yielding  Rc12CG: Grb2 + Rc12CU <=> Rc12CG
   modifiers: Grb2, Rc12CU
   rate = 2 * kb68 * Grb2 * Rc12CU
280. Rc12CG  dissociates to  Grb2 and Rc12CU: Rc12CG <=> Grb2 + Rc12CU
   modifier: Rc12CG
   rate = ku68 * Rc12CG
281. Grb2 and Rc12LU  bind yielding  Rc12LG: Grb2 + Rc12LU <=> Rc12LG
   modifiers: Grb2, Rc12LU
   rate = 2 * kb68 * Grb2 * Rc12LU
282. Rc12LG  dissociates to  Grb2 and Rc12LU: Rc12LG <=> Grb2 + Rc12LU
   modifier: Rc12LG
   rate = ku68 * Rc12LG
283. Rc12LU  transforms in (singly-bound -> doubly-bound)  Rc12CC: Rc12LU <=> Rc12CC
   modifier: Rc12LU
   rate = 2 * kb68P * Rc12LU
284. Rc12CC  tranforms in (doubly-bound -> singly-bound)  Rc12LU: Rc12CC <=> Rc12LU
   modifier: Rc12CC
   rate = ku68M * Rc12CC
285. Cbl and Rc12UG  bind yielding  Rc12CG: Cbl + Rc12UG <=> Rc12CG
   modifiers: Cbl, Rc12UG
   rate = kb45 * Cbl * Rc12UG
286. Rc12CG  dissociates to  Cbl and Rc12UG: Rc12CG <=> Cbl + Rc12UG
   modifier: Rc12CG
   rate = ku45 * Rc12CG
287. CG and Rc12UG  bind yielding  Rc12LG: CG + Rc12UG <=> Rc12LG
   modifiers: CG, Rc12UG
   rate = kb45 * CG * Rc12UG
288. Rc12LG  dissociates to  CG and Rc12UG: Rc12LG <=> CG + Rc12UG
   modifier: Rc12LG
   rate = ku45 * Rc12LG
289. Cbl and Rc12UG  bind yielding  Rc12UL: Cbl + Rc12UG <=> Rc12UL
   modifiers: Cbl, Rc12UG
   rate = kbcg * Cbl * Rc12UG
290. Rc12UL  dissociates to Cbl and Rc12UG: Rc12UL <=> Cbl + Rc12UG
   modifier: Rc12UL
   rate = kucg * Rc12UL
291. Rc12UL  transforms in (singly-bound -> doubly-bound)  Rc12CC: Rc12UL <=> Rc12CC
   modifier: Rc12UL
   rate = kb45P * Rc12UL
292. Rc12CC  tranforms in (doubly-bound -> singly-bound)  Rc12UL: Rc12CC <=> Rc12UL
   modifier: Rc12CC
   rate = ku45M * Rc12CC
293. Rc12CG  transforms in (Cbl bind Grb2 directly)  Rc12CC: Rc12CG <=> Rc12CC
   modifier: Rc12CG
   rate = kbcgP * Rc12CG
294. Rc12CC  tranforms in (Cbl-Grb2 loose direct binding, but stay bound to EGFR)  Rc12CG: Rc12CC <=> Rc12CG
   modifier: Rc12CC
   rate = kucgM * Rc12CC
295. Grb2 and Rc12CG  bind yielding  Rc12LG: Grb2 + Rc12CG <=> Rc12LG
   modifiers: Grb2, Rc12CG
   rate = kbcg * Grb2 * Rc12CG
296. Rc12LG  dissociates to  Grb2 and Rc12CG: Rc12LG <=> Grb2 + Rc12CG
   modifier: Rc12LG
   rate = kucg * Rc12LG
297. Cbl and RcL10UU  bind yielding  RcL10CU: Cbl + RcL10UU <=> RcL10CU
   modifiers: Cbl, RcL10UU
   rate = kb45 * Cbl * RcL10UU
298. RcL10CU  dissociates to  Cbl and RcL10UU: RcL10CU <=> Cbl + RcL10UU
   modifier: RcL10CU
   rate = ku45 * RcL10CU
299. CG and RcL10UU  bind yielding  RcL10LU: CG + RcL10UU <=> RcL10LU
   modifiers: CG, RcL10UU
   rate = kb45 * CG * RcL10UU
300. RcL10LU  dissociates to  CG and RcL10UU: RcL10LU <=> CG + RcL10UU
   modifier: RcL10LU
   rate = ku45 * RcL10LU
301. Grb2 and RcL10CU  bind yielding  RcL10LU: Grb2 + RcL10CU <=> RcL10LU
   modifiers: Grb2, RcL10CU
   rate = kbcg * Grb2 * RcL10CU
302. RcL10LU  dissociates to  Grb2 and RcL10CU: RcL10LU <=> Grb2 + RcL10CU
   modifier: RcL10LU
   rate = kucg * RcL10LU
303. Grb2 and RcL01UU  bind yielding  RcL01UG: Grb2 + RcL01UU <=> RcL01UG
   modifiers: Grb2, RcL01UU
   rate = kb68 * Grb2 * RcL01UU
304. RcL01UG  dissociates to  Grb2 and RcL01UU: RcL01UG <=> Grb2 + RcL01UU
   modifier: RcL01UG
   rate = ku68 * RcL01UG
305. CG and RcL01UU  bind yielding  RcL01UL: CG + RcL01UU <=> RcL01UL
   modifiers: CG, RcL01UU
   rate = kb68 * CG * RcL01UU
306. RcL01UL  dissociates to  CG and RcL01UU: RcL01UL <=> CG + RcL01UU
   modifier: RcL01UL
   rate = ku68 * RcL01UL
307. Cbl and RcL01UG  bind yielding  RcL01UL: Cbl + RcL01UG <=> RcL01UL
   modifiers: Cbl, RcL01UG
   rate = kbcg * Cbl * RcL01UG
308. RcL01UL  dissociates to Cbl and RcL01UG: RcL01UL <=> Cbl + RcL01UG
   modifier: RcL01UL
   rate = kucg * RcL01UL
309. Cbl and RcL11UU  bind yielding  RcL11CU: Cbl + RcL11UU <=> RcL11CU
   modifiers: Cbl, RcL11UU
   rate = kb45 * Cbl * RcL11UU
310. RcL11CU  dissociates to  Cbl and RcL11UU: RcL11CU <=> Cbl + RcL11UU
   modifier: RcL11CU
   rate = ku45 * RcL11CU
311. CG and RcL11UU  bind yielding  RcL11LU: CG + RcL11UU <=> RcL11LU
   modifiers: CG, RcL11UU
   rate = kb45 * CG * RcL11UU
312. RcL11LU  dissociates to  CG and RcL11UU: RcL11LU <=> CG + RcL11UU
   modifier: RcL11LU
   rate = ku45 * RcL11LU
313. Grb2 and RcL11UU  bind yielding  RcL11UG: Grb2 + RcL11UU <=> RcL11UG
   modifiers: Grb2, RcL11UU
   rate = kb68 * Grb2 * RcL11UU
314. RcL11UG  dissociates to  Grb2 and RcL11UU: RcL11UG <=> Grb2 + RcL11UU
   modifier: RcL11UG
   rate = ku68 * RcL11UG
315. CG and RcL11UU  bind yielding  RcL11UL: CG + RcL11UU <=> RcL11UL
   modifiers: CG, RcL11UU
   rate = kb68 * CG * RcL11UU
316. RcL11UL  dissociates to  CG and RcL11UU: RcL11UL <=> CG + RcL11UU
   modifier: RcL11UL
   rate = ku68 * RcL11UL
317. Grb2 and RcL11CU  bind yielding  RcL11LU: Grb2 + RcL11CU <=> RcL11LU
   modifiers: Grb2, RcL11CU
   rate = kbcg * Grb2 * RcL11CU
318. RcL11LU  dissociates to  Grb2 and RcL11CU: RcL11LU <=> Grb2 + RcL11CU
   modifier: RcL11LU
   rate = kucg * RcL11LU
319. Grb2 and RcL11CU  bind yielding  RcL11CG: Grb2 + RcL11CU <=> RcL11CG
   modifiers: Grb2, RcL11CU
   rate = kb68 * Grb2 * RcL11CU
320. RcL11CG  dissociates to  Grb2 and RcL11CU: RcL11CG <=> Grb2 + RcL11CU
   modifier: RcL11CG
   rate = ku68 * RcL11CG
321. Grb2 and RcL11LU  bind yielding  RcL11LG: Grb2 + RcL11LU <=> RcL11LG
   modifiers: Grb2, RcL11LU
   rate = kb68 * Grb2 * RcL11LU
322. RcL11LG  dissociates to  Grb2 and RcL11LU: RcL11LG <=> Grb2 + RcL11LU
   modifier: RcL11LG
   rate = ku68 * RcL11LG
323. RcL11LU  transforms in (singly-bound -> doubly-bound)  RcL11CC: RcL11LU <=> RcL11CC
   modifier: RcL11LU
   rate = kb68P * RcL11LU
324. RcL11CC  tranforms in (doubly-bound -> singly-bound)  RcL11LU: RcL11CC <=> RcL11LU
   modifier: RcL11CC
   rate = ku68M * RcL11CC
325. Cbl and RcL11UG  bind yielding  RcL11CG: Cbl + RcL11UG <=> RcL11CG
   modifiers: Cbl, RcL11UG
   rate = kb45 * Cbl * RcL11UG
326. RcL11CG  dissociates to  Cbl and RcL11UG: RcL11CG <=> Cbl + RcL11UG
   modifier: RcL11CG
   rate = ku45 * RcL11CG
327. CG and RcL11UG  bind yielding  RcL11LG: CG + RcL11UG <=> RcL11LG
   modifiers: CG, RcL11UG
   rate = kb45 * CG * RcL11UG
328. RcL11LG  dissociates to  CG and RcL11UG: RcL11LG <=> CG + RcL11UG
   modifier: RcL11LG
   rate = ku45 * RcL11LG
329. Cbl and RcL11UG  bind yielding  RcL11UL: Cbl + RcL11UG <=> RcL11UL
   modifiers: Cbl, RcL11UG
   rate = kbcg * Cbl * RcL11UG
330. RcL11UL  dissociates to Cbl and RcL11UG: RcL11UL <=> Cbl + RcL11UG
   modifier: RcL11UL
   rate = kucg * RcL11UL
331. RcL11UL  transforms in (singly-bound -> doubly-bound)  RcL11CC: RcL11UL <=> RcL11CC
   modifier: RcL11UL
   rate = kb45P * RcL11UL
332. RcL11CC  tranforms in (doubly-bound -> singly-bound)  RcL11UL: RcL11CC <=> RcL11UL
   modifier: RcL11CC
   rate = ku45M * RcL11CC
333. RcL11CG  transforms in (Cbl bind Grb2 directly)  RcL11CC: RcL11CG <=> RcL11CC
   modifier: RcL11CG
   rate = kbcgP * RcL11CG
334. RcL11CC  tranforms in (Cbl-Grb2 loose direct binding, but stay bound to EGFR)  RcL11CG: RcL11CC <=> RcL11CG
   modifier: RcL11CC
   rate = kucgM * RcL11CC
335. Grb2 and RcL11CG  bind yielding  RcL11LG: Grb2 + RcL11CG <=> RcL11LG
   modifiers: Grb2, RcL11CG
   rate = kbcg * Grb2 * RcL11CG
336. RcL11LG  dissociates to  Grb2 and RcL11CG: RcL11LG <=> Grb2 + RcL11CG
   modifier: RcL11LG
   rate = kucg * RcL11LG
337. Grb2 and RcL02UU  bind yielding  RcL02UG: Grb2 + RcL02UU <=> RcL02UG
   modifiers: Grb2, RcL02UU
   rate = 2 * kb68 * Grb2 * RcL02UU
338. RcL02UG  dissociates to  Grb2 and RcL02UU: RcL02UG <=> Grb2 + RcL02UU
   modifier: RcL02UG
   rate = ku68 * RcL02UG
339. CG and RcL02UU  bind yielding  RcL02UL: CG + RcL02UU <=> RcL02UL
   modifiers: CG, RcL02UU
   rate = 2 * kb68 * CG * RcL02UU
340. RcL02UL  dissociates to  CG and RcL02UU: RcL02UL <=> CG + RcL02UU
   modifier: RcL02UL
   rate = ku68 * RcL02UL
341. Cbl and RcL02UG  bind yielding  RcL02UL: Cbl + RcL02UG <=> RcL02UL
   modifiers: Cbl, RcL02UG
   rate = kbcg * Cbl * RcL02UG
342. RcL02UL  dissociates to Cbl and RcL02UG: RcL02UL <=> Cbl + RcL02UG
   modifier: RcL02UL
   rate = kucg * RcL02UL
343. Cbl and RcL12UU  bind yielding  RcL12CU: Cbl + RcL12UU <=> RcL12CU
   modifiers: Cbl, RcL12UU
   rate = kb45 * Cbl * RcL12UU
344. RcL12CU  dissociates to  Cbl and RcL12UU: RcL12CU <=> Cbl + RcL12UU
   modifier: RcL12CU
   rate = ku45 * RcL12CU
345. CG and RcL12UU  bind yielding  RcL12LU: CG + RcL12UU <=> RcL12LU
   modifiers: CG, RcL12UU
   rate = kb45 * CG * RcL12UU
346. RcL12LU  dissociates to  CG and RcL12UU: RcL12LU <=> CG + RcL12UU
   modifier: RcL12LU
   rate = ku45 * RcL12LU
347. Grb2 and RcL12UU  bind yielding  RcL12UG: Grb2 + RcL12UU <=> RcL12UG
   modifiers: Grb2, RcL12UU
   rate = 2 * kb68 * Grb2 * RcL12UU
348. RcL12UG  dissociates to  Grb2 and RcL12UU: RcL12UG <=> Grb2 + RcL12UU
   modifier: RcL12UG
   rate = ku68 * RcL12UG
349. CG and RcL12UU  bind yielding  RcL12UL: CG + RcL12UU <=> RcL12UL
   modifiers: CG, RcL12UU
   rate = 2 * kb68 * CG * RcL12UU
350. RcL12UL  dissociates to  CG and RcL12UU: RcL12UL <=> CG + RcL12UU
   modifier: RcL12UL
   rate = ku68 * RcL12UL
351. Grb2 and RcL12CU  bind yielding  RcL12LU: Grb2 + RcL12CU <=> RcL12LU
   modifiers: Grb2, RcL12CU
   rate = kbcg * Grb2 * RcL12CU
352. RcL12LU  dissociates to  Grb2 and RcL12CU: RcL12LU <=> Grb2 + RcL12CU
   modifier: RcL12LU
   rate = kucg * RcL12LU
353. Grb2 and RcL12CU  bind yielding  RcL12CG: Grb2 + RcL12CU <=> RcL12CG
   modifiers: Grb2, RcL12CU
   rate = 2 * kb68 * Grb2 * RcL12CU
354. RcL12CG  dissociates to  Grb2 and RcL12CU: RcL12CG <=> Grb2 + RcL12CU
   modifier: RcL12CG
   rate = ku68 * RcL12CG
355. Grb2 and RcL12LU  bind yielding  RcL12LG: Grb2 + RcL12LU <=> RcL12LG
   modifiers: Grb2, RcL12LU
   rate = 2 * kb68 * Grb2 * RcL12LU
356. RcL12LG  dissociates to  Grb2 and RcL12LU: RcL12LG <=> Grb2 + RcL12LU
   modifier: RcL12LG
   rate = ku68 * RcL12LG
357. RcL12LU  transforms in (singly-bound -> doubly-bound)  RcL12CC: RcL12LU <=> RcL12CC
   modifier: RcL12LU
   rate = 2 * kb68P * RcL12LU
358. RcL12CC  tranforms in (doubly-bound -> singly-bound)  RcL12LU: RcL12CC <=> RcL12LU
   modifier: RcL12CC
   rate = ku68M * RcL12CC
359. Cbl and RcL12UG  bind yielding  RcL12CG: Cbl + RcL12UG <=> RcL12CG
   modifiers: Cbl, RcL12UG
   rate = kb45 * Cbl * RcL12UG
360. RcL12CG  dissociates to  Cbl and RcL12UG: RcL12CG <=> Cbl + RcL12UG
   modifier: RcL12CG
   rate = ku45 * RcL12CG
361. CG and RcL12UG  bind yielding  RcL12LG: CG + RcL12UG <=> RcL12LG
   modifiers: CG, RcL12UG
   rate = kb45 * CG * RcL12UG
362. RcL12LG  dissociates to  CG and RcL12UG: RcL12LG <=> CG + RcL12UG
   modifier: RcL12LG
   rate = ku45 * RcL12LG
363. Cbl and RcL12UG  bind yielding  RcL12UL: Cbl + RcL12UG <=> RcL12UL
   modifiers: Cbl, RcL12UG
   rate = kbcg * Cbl * RcL12UG
364. RcL12UL  dissociates to Cbl and RcL12UG: RcL12UL <=> Cbl + RcL12UG
   modifier: RcL12UL
   rate = kucg * RcL12UL
365. RcL12UL  transforms in (singly-bound -> doubly-bound)  RcL12CC: RcL12UL <=> RcL12CC
   modifier: RcL12UL
   rate = kb45P * RcL12UL
366. RcL12CC  tranforms in (doubly-bound -> singly-bound)  RcL12UL: RcL12CC <=> RcL12UL
   modifier: RcL12CC
   rate = ku45M * RcL12CC
367. RcL12CG  transforms in (Cbl bind Grb2 directly)  RcL12CC: RcL12CG <=> RcL12CC
   modifier: RcL12CG
   rate = kbcgP * RcL12CG
368. RcL12CC  tranforms in (Cbl-Grb2 loose direct binding, but stay bound to EGFR)  RcL12CG: RcL12CC <=> RcL12CG
   modifier: RcL12CC
   rate = kucgM * RcL12CC
369. Grb2 and RcL12CG  bind yielding  RcL12LG: Grb2 + RcL12CG <=> RcL12LG
   modifiers: Grb2, RcL12CG
   rate = kbcg * Grb2 * RcL12CG
370. RcL12LG  dissociates to  Grb2 and RcL12CG: RcL12LG <=> Grb2 + RcL12CG
   modifier: RcL12LG
   rate = kucg * RcL12LG
371. Cbl and R10UU  bind yielding  R10CU: Cbl + R10UU <=> R10CU
   modifiers: Cbl, R10UU
   rate = kb45 * Cbl * R10UU
372. R10CU  dissociates to  Cbl and R10UU: R10CU <=> Cbl + R10UU
   modifier: R10CU
   rate = ku45 * R10CU
373. CG and R10UU  bind yielding  R10LU: CG + R10UU <=> R10LU
   modifiers: CG, R10UU
   rate = kb45 * CG * R10UU
374. R10LU  dissociates to  CG and R10UU: R10LU <=> CG + R10UU
   modifier: R10LU
   rate = ku45 * R10LU
375. Grb2 and R10CU  bind yielding  R10LU: Grb2 + R10CU <=> R10LU
   modifiers: Grb2, R10CU
   rate = kbcg * Grb2 * R10CU
376. R10LU  dissociates to  Grb2 and R10CU: R10LU <=> Grb2 + R10CU
   modifier: R10LU
   rate = kucg * R10LU
377. Grb2 and R01UU  bind yielding  R01UG: Grb2 + R01UU <=> R01UG
   modifiers: Grb2, R01UU
   rate = kb68 * Grb2 * R01UU
378. R01UG  dissociates to  Grb2 and R01UU: R01UG <=> Grb2 + R01UU
   modifier: R01UG
   rate = ku68 * R01UG
379. CG and R01UU  bind yielding  R01UL: CG + R01UU <=> R01UL
   modifiers: CG, R01UU
   rate = kb68 * CG * R01UU
380. R01UL  dissociates to  CG and R01UU: R01UL <=> CG + R01UU
   modifier: R01UL
   rate = ku68 * R01UL
381. Cbl and R01UG  bind yielding  R01UL: Cbl + R01UG <=> R01UL
   modifiers: Cbl, R01UG
   rate = kbcg * Cbl * R01UG
382. R01UL  dissociates to Cbl and R01UG: R01UL <=> Cbl + R01UG
   modifier: R01UL
   rate = kucg * R01UL
383. Cbl and R11UU  bind yielding  R11CU: Cbl + R11UU <=> R11CU
   modifiers: Cbl, R11UU
   rate = kb45 * Cbl * R11UU
384. R11CU  dissociates to  Cbl and R11UU: R11CU <=> Cbl + R11UU
   modifier: R11CU
   rate = ku45 * R11CU
385. CG and R11UU  bind yielding  R11LU: CG + R11UU <=> R11LU
   modifiers: CG, R11UU
   rate = kb45 * CG * R11UU
386. R11LU  dissociates to  CG and R11UU: R11LU <=> CG + R11UU
   modifier: R11LU
   rate = ku45 * R11LU
387. Grb2 and R11UU  bind yielding  R11UG: Grb2 + R11UU <=> R11UG
   modifiers: Grb2, R11UU
   rate = kb68 * Grb2 * R11UU
388. R11UG  dissociates to  Grb2 and R11UU: R11UG <=> Grb2 + R11UU
   modifier: R11UG
   rate = ku68 * R11UG
389. CG and R11UU  bind yielding  R11UL: CG + R11UU <=> R11UL
   modifiers: CG, R11UU
   rate = kb68 * CG * R11UU
390. R11UL  dissociates to  CG and R11UU: R11UL <=> CG + R11UU
   modifier: R11UL
   rate = ku68 * R11UL
391. Grb2 and R11CU  bind yielding  R11LU: Grb2 + R11CU <=> R11LU
   modifiers: Grb2, R11CU
   rate = kbcg * Grb2 * R11CU
392. R11LU  dissociates to  Grb2 and R11CU: R11LU <=> Grb2 + R11CU
   modifier: R11LU
   rate = kucg * R11LU
393. Grb2 and R11CU  bind yielding  R11CG: Grb2 + R11CU <=> R11CG
   modifiers: Grb2, R11CU
   rate = kb68 * Grb2 * R11CU
394. R11CG  dissociates to  Grb2 and R11CU: R11CG <=> Grb2 + R11CU
   modifier: R11CG
   rate = ku68 * R11CG
395. Grb2 and R11LU  bind yielding  R11LG: Grb2 + R11LU <=> R11LG
   modifiers: Grb2, R11LU
   rate = kb68 * Grb2 * R11LU
396. R11LG  dissociates to  Grb2 and R11LU: R11LG <=> Grb2 + R11LU
   modifier: R11LG
   rate = ku68 * R11LG
397. R11LU  transforms in (singly-bound -> doubly-bound)  R11CC: R11LU <=> R11CC
   modifier: R11LU
   rate = kb68P * R11LU
398. R11CC  tranforms in (doubly-bound -> singly-bound)  R11LU: R11CC <=> R11LU
   modifier: R11CC
   rate = ku68M * R11CC
399. Cbl and R11UG  bind yielding  R11CG: Cbl + R11UG <=> R11CG
   modifiers: Cbl, R11UG
   rate = kb45 * Cbl * R11UG
400. R11CG  dissociates to  Cbl and R11UG: R11CG <=> Cbl + R11UG
   modifier: R11CG
   rate = ku45 * R11CG
401. CG and R11UG  bind yielding  R11LG: CG + R11UG <=> R11LG
   modifiers: CG, R11UG
   rate = kb45 * CG * R11UG
402. R11LG  dissociates to  CG and R11UG: R11LG <=> CG + R11UG
   modifier: R11LG
   rate = ku45 * R11LG
403. Cbl and R11UG  bind yielding  R11UL: Cbl + R11UG <=> R11UL
   modifiers: Cbl, R11UG
   rate = kbcg * Cbl * R11UG
404. R11UL  dissociates to Cbl and R11UG: R11UL <=> Cbl + R11UG
   modifier: R11UL
   rate = kucg * R11UL
405. R11UL  transforms in (singly-bound -> doubly-bound)  R11CC: R11UL <=> R11CC
   modifier: R11UL
   rate = kb45P * R11UL
406. R11CC  tranforms in (doubly-bound -> singly-bound)  R11UL: R11CC <=> R11UL
   modifier: R11CC
   rate = ku45M * R11CC
407. R11CG  transforms in (Cbl bind Grb2 directly)  R11CC: R11CG <=> R11CC
   modifier: R11CG
   rate = kbcgP * R11CG
408. R11CC  tranforms in (Cbl-Grb2 loose direct binding, but stay bound to EGFR)  R11CG: R11CC <=> R11CG
   modifier: R11CC
   rate = kucgM * R11CC
409. Grb2 and R11CG  bind yielding  R11LG: Grb2 + R11CG <=> R11LG
   modifiers: Grb2, R11CG
   rate = kbcg * Grb2 * R11CG
410. R11LG  dissociates to  Grb2 and R11CG: R11LG <=> Grb2 + R11CG
   modifier: R11LG
   rate = kucg * R11LG
411. Grb2 and R02UU  bind yielding  R02UG: Grb2 + R02UU <=> R02UG
   modifiers: Grb2, R02UU
   rate = 2 * kb68 * Grb2 * R02UU
412. R02UG  dissociates to  Grb2 and R02UU: R02UG <=> Grb2 + R02UU
   modifier: R02UG
   rate = ku68 * R02UG
413. CG and R02UU  bind yielding  R02UL: CG + R02UU <=> R02UL
   modifiers: CG, R02UU
   rate = 2 * kb68 * CG * R02UU
414. R02UL  dissociates to  CG and R02UU: R02UL <=> CG + R02UU
   modifier: R02UL
   rate = ku68 * R02UL
415. Cbl and R02UG  bind yielding  R02UL: Cbl + R02UG <=> R02UL
   modifiers: Cbl, R02UG
   rate = kbcg * Cbl * R02UG
416. R02UL  dissociates to Cbl and R02UG: R02UL <=> Cbl + R02UG
   modifier: R02UL
   rate = kucg * R02UL
417. Cbl and R12UU  bind yielding  R12CU: Cbl + R12UU <=> R12CU
   modifiers: Cbl, R12UU
   rate = kb45 * Cbl * R12UU
418. R12CU  dissociates to  Cbl and R12UU: R12CU <=> Cbl + R12UU
   modifier: R12CU
   rate = ku45 * R12CU
419. CG and R12UU  bind yielding  R12LU: CG + R12UU <=> R12LU
   modifiers: CG, R12UU
   rate = kb45 * CG * R12UU
420. R12LU  dissociates to  CG and R12UU: R12LU <=> CG + R12UU
   modifier: R12LU
   rate = ku45 * R12LU
421. Grb2 and R12UU  bind yielding  R12UG: Grb2 + R12UU <=> R12UG
   modifiers: Grb2, R12UU
   rate = 2 * kb68 * Grb2 * R12UU
422. R12UG  dissociates to  Grb2 and R12UU: R12UG <=> Grb2 + R12UU
   modifier: R12UG
   rate = ku68 * R12UG
423. CG and R12UU  bind yielding  R12UL: CG + R12UU <=> R12UL
   modifiers: CG, R12UU
   rate = 2 * kb68 * CG * R12UU
424. R12UL  dissociates to  CG and R12UU: R12UL <=> CG + R12UU
   modifier: R12UL
   rate = ku68 * R12UL
425. Grb2 and R12CU  bind yielding  R12LU: Grb2 + R12CU <=> R12LU
   modifiers: Grb2, R12CU
   rate = kbcg * Grb2 * R12CU
426. R12LU  dissociates to  Grb2 and R12CU: R12LU <=> Grb2 + R12CU
   modifier: R12LU
   rate = kucg * R12LU
427. Grb2 and R12CU  bind yielding  R12CG: Grb2 + R12CU <=> R12CG
   modifiers: Grb2, R12CU
   rate = 2 * kb68 * Grb2 * R12CU
428. R12CG  dissociates to  Grb2 and R12CU: R12CG <=> Grb2 + R12CU
   modifier: R12CG
   rate = ku68 * R12CG
429. Grb2 and R12LU  bind yielding  R12LG: Grb2 + R12LU <=> R12LG
   modifiers: Grb2, R12LU
   rate = 2 * kb68 * Grb2 * R12LU
430. R12LG  dissociates to  Grb2 and R12LU: R12LG <=> Grb2 + R12LU
   modifier: R12LG
   rate = ku68 * R12LG
431. R12LU  transforms in (singly-bound -> doubly-bound)  R12CC: R12LU <=> R12CC
   modifier: R12LU
   rate = 2 * kb68P * R12LU
432. R12CC  tranforms in (doubly-bound -> singly-bound)  R12LU: R12CC <=> R12LU
   modifier: R12CC
   rate = ku68M * R12CC
433. Cbl and R12UG  bind yielding  R12CG: Cbl + R12UG <=> R12CG
   modifiers: Cbl, R12UG
   rate = kb45 * Cbl * R12UG
434. R12CG  dissociates to  Cbl and R12UG: R12CG <=> Cbl + R12UG
   modifier: R12CG
   rate = ku45 * R12CG
435. CG and R12UG  bind yielding  R12LG: CG + R12UG <=> R12LG
   modifiers: CG, R12UG
   rate = kb45 * CG * R12UG
436. R12LG  dissociates to  CG and R12UG: R12LG <=> CG + R12UG
   modifier: R12LG
   rate = ku45 * R12LG
437. Cbl and R12UG  bind yielding  R12UL: Cbl + R12UG <=> R12UL
   modifiers: Cbl, R12UG
   rate = kbcg * Cbl * R12UG
438. R12UL  dissociates to Cbl and R12UG: R12UL <=> Cbl + R12UG
   modifier: R12UL
   rate = kucg * R12UL
439. R12UL  transforms in (singly-bound -> doubly-bound)  R12CC: R12UL <=> R12CC
   modifier: R12UL
   rate = kb45P * R12UL
440. R12CC  tranforms in (doubly-bound -> singly-bound)  R12UL: R12CC <=> R12UL
   modifier: R12CC
   rate = ku45M * R12CC
441. R12CG  transforms in (Cbl bind Grb2 directly)  R12CC: R12CG <=> R12CC
   modifier: R12CG
   rate = kbcgP * R12CG
442. R12CC  tranforms in (Cbl-Grb2 loose direct binding, but stay bound to EGFR)  R12CG: R12CC <=> R12CG
   modifier: R12CC
   rate = kucgM * R12CC
443. Grb2 and R12CG  bind yielding  R12LG: Grb2 + R12CG <=> R12LG
   modifiers: Grb2, R12CG
   rate = kbcg * Grb2 * R12CG
444. R12LG  dissociates to  Grb2 and R12CG: R12LG <=> Grb2 + R12CG
   modifier: R12LG
   rate = kucg * R12LG
445. Cbl and RL10UU  bind yielding  RL10CU: Cbl + RL10UU <=> RL10CU
   modifiers: Cbl, RL10UU
   rate = kb45 * Cbl * RL10UU
446. RL10CU  dissociates to  Cbl and RL10UU: RL10CU <=> Cbl + RL10UU
   modifier: RL10CU
   rate = ku45 * RL10CU
447. CG and RL10UU  bind yielding  RL10LU: CG + RL10UU <=> RL10LU
   modifiers: CG, RL10UU
   rate = kb45 * CG * RL10UU
448. RL10LU  dissociates to  CG and RL10UU: RL10LU <=> CG + RL10UU
   modifier: RL10LU
   rate = ku45 * RL10LU
449. Grb2 and RL10CU  bind yielding  RL10LU: Grb2 + RL10CU <=> RL10LU
   modifiers: Grb2, RL10CU
   rate = kbcg * Grb2 * RL10CU
450. RL10LU  dissociates to  Grb2 and RL10CU: RL10LU <=> Grb2 + RL10CU
   modifier: RL10LU
   rate = kucg * RL10LU
451. Grb2 and RL01UU  bind yielding  RL01UG: Grb2 + RL01UU <=> RL01UG
   modifiers: Grb2, RL01UU
   rate = kb68 * Grb2 * RL01UU
452. RL01UG  dissociates to  Grb2 and RL01UU: RL01UG <=> Grb2 + RL01UU
   modifier: RL01UG
   rate = ku68 * RL01UG
453. CG and RL01UU  bind yielding  RL01UL: CG + RL01UU <=> RL01UL
   modifiers: CG, RL01UU
   rate = kb68 * CG * RL01UU
454. RL01UL  dissociates to  CG and RL01UU: RL01UL <=> CG + RL01UU
   modifier: RL01UL
   rate = ku68 * RL01UL
455. Cbl and RL01UG  bind yielding  RL01UL: Cbl + RL01UG <=> RL01UL
   modifiers: Cbl, RL01UG
   rate = kbcg * Cbl * RL01UG
456. RL01UL  dissociates to Cbl and RL01UG: RL01UL <=> Cbl + RL01UG
   modifier: RL01UL
   rate = kucg * RL01UL
457. Cbl and RL11UU  bind yielding  RL11CU: Cbl + RL11UU <=> RL11CU
   modifiers: Cbl, RL11UU
   rate = kb45 * Cbl * RL11UU
458. RL11CU  dissociates to  Cbl and RL11UU: RL11CU <=> Cbl + RL11UU
   modifier: RL11CU
   rate = ku45 * RL11CU
459. CG and RL11UU  bind yielding  RL11LU: CG + RL11UU <=> RL11LU
   modifiers: CG, RL11UU
   rate = kb45 * CG * RL11UU
460. RL11LU  dissociates to  CG and RL11UU: RL11LU <=> CG + RL11UU
   modifier: RL11LU
   rate = ku45 * RL11LU
461. Grb2 and RL11UU  bind yielding  RL11UG: Grb2 + RL11UU <=> RL11UG
   modifiers: Grb2, RL11UU
   rate = kb68 * Grb2 * RL11UU
462. RL11UG  dissociates to  Grb2 and RL11UU: RL11UG <=> Grb2 + RL11UU
   modifier: RL11UG
   rate = ku68 * RL11UG
463. CG and RL11UU  bind yielding  RL11UL: CG + RL11UU <=> RL11UL
   modifiers: CG, RL11UU
   rate = kb68 * CG * RL11UU